MNXR132373: cephalosporin-C deacetylase

Reaction: deacetyl-7-Aminocephalosporanic acid (MNXM167610) + H(+) (MNXM1) + acetate (MNXM26) = (7R)-7-aminocephalosporanate (MNXM4186) + H2O (WATER)
Mass and charge balanced.
Compounds:
- deacetyl-7-Aminocephalosporanic acid (MNXM167610; sabiorkM:29487), C8H10N2O4S, charge 0, SMILES N[C@@H]1C(=O)N2C(C(=O)O)=C(CO)CS[C@H]12
- H(+) (MNXM1; mnx:PROTON), H, charge 1, SMILES [H+]
- acetate (MNXM26; chebi:30089), C2H3O2, charge -1, SMILES CC(=O)[O-]
- (7R)-7-aminocephalosporanate (MNXM4186; chebi:58501), C10H12N2O5S, charge 0, SMILES CC(=O)OCC1=C(C(=O)[O-])N2C(=O)[C@@H]([NH3+])[C@H]2SC1
- H2O (WATER; mnx:WATER), H2O, charge 0, SMILES [H]O[H]
EC numbers: 3.1.1.41 (cephalosporin-C deacetylase)

The same reaction in each source database:
- SABIO-RK 13831: H2O + 7-Aminocephalosporanic acid = Acetate + deacetyl-7-Aminocephalosporanic acid
